Dihydroxyacetone
Homo sapiens, Comparative Toxicogenomics Database, MeSH D004098

Dihydroxyacetone results in decreased expression of mRNA:
- ATM, CASP10, CCL21, CCL3, CCL4, CDKN1A, CHEK2, CYP1A1, CYP2E1, CYP7A1, EPHX2, FMO1, GDF15, MT2A, NFKB1, NOS2, TNFSF10, UNG (PMID 32506039)

Dihydroxyacetone results in increased expression of mRNA:
- CCNC, CRYAB, CSF2, DDIT3, DNAJB4, E2F1, ERCC3, HMOX1, HSPA1A, HSPA2, HSPD1, HSPE1, IL6, PCNA, TNF, XRCC2 (PMID 32506039)

Dihydroxyacetone results in increased expression of protein:
- CEL, CRYAB, H2AX, HMOX1, HSPA6, NFE2L2, XRCC2 (PMID 32506039)

Dihydroxyacetone results in increased phosphorylation of protein:
- EIF2S1, HSPB1, MAPK1, MAPK3 (PMID 32506039)

Dihydroxyacetone affects the expression of mRNA:
- EGR1, FASLG, TNFRSF1A (PMID 32506039)

Dihydroxyacetone results in decreased secretion of protein:
- MMP10, MMP13, MUC5AC (PMID 30959092)

Dihydroxyacetone results in increased cleavage of protein:
- CASP3, PARP1 (PMID 29193605)

Interactions in context:
- GLO1 protein affects the susceptibility to Dihydroxyacetone (PMID 32506039)

Effects on cell and tissue processes:
- [Hydrogen Peroxide affects carbohydrate metabolic process] which results in increased abundance of Dihydroxyacetone, in Myocytes, Cardiac, Cell Line, Transformed (PMID 35227738)
- Dihydroxyacetone results in increased mitotic G2/M transition checkpoint, in Skin, Melanocytes, Cell Line, Tumor (PMID 29193605)
- Dihydroxyacetone results in increased negative regulation of cell cycle, in Bronchi, Epithelial Cells, Cell Line (PMID 38867704)
- Dihydroxyacetone results in increased negative regulation of cell cycle, in Lung, Cell Line, Tumor (PMID 38867704)
- Dihydroxyacetone results in increased negative regulation of cell cycle, in Liver, Cell Line, Tumor (PMID 38867704)
- Dihydroxyacetone results in increased positive regulation of apoptotic process, in Skin, Melanocytes, Cell Line, Tumor (PMID 29193605)
- Dihydroxyacetone results in increased positive regulation of reactive oxygen species biosynthetic process, in Skin, Melanocytes, Cell Line, Tumor (PMID 29193605)
